SynGO synapse annotation of Ap3m1
GO-CAM causal activity model. Organism: Mus musculus.
Rationale: Figure 3: immunohistochemistry localized AP3M1/2 (antibody is aspecific) to recycling endosomes (RE), early endosomes (EE) and lysosomes in both cell body and dendrites. Highest co-localization is with RE. Figure 4: shRNA knockdown of of AP3M1 (μ3A) specifically strongly reduced dendritic AP3M1/2 puncta (since the antibody is aspecific, remaining staining is probably AP3M2/μ3B). This knockdown also affected surface-expressed GluA2. Figure 6: AP3M1 (μ3A-FLAG) is necessary and sufficient to recruit GluA2 to recycling endosomes and enhances the ability of GRIP1 to recruit GluA2 to the dendritic surface. Experimental description: "The HsCt5 mouse was generated as part of a lentiviral enhancer trap screen" antibody: "A rabbit anti-μ3 polyclonal antibody was raised against the peptide DMYGEKYKPFKGVKY (LifeTein, residues 393-407) by Cocalico Biologicals. Immunohistochemical staining was abolished by preabsorption with the peptide used to generate the antibody (Figure S3C) and was decreased when mu3A was knocked down by RNAi (Figures 4A-4C)." protein blast of this peptide is 100% match with mouse Ap3m1, 93% match with mouse Ap3m2. "Both shRNAs reduced the intensity of μ3 staining in the somatic and dendritic compartments to ~60% and ~40% of control, respectively (Figures 4A and 4B, n = 9-13 neurons/condition, p < 0.05 for soma, p < 0.01 for dendrite). This likely represents an underestimate of the degree of μ3A KD, because the shRNAs are specific for μ3A but the antibody recognizes both μ3A and μ3B (Figure S3B)."
Gene products: Ap3m1

Annotated activities:
1. activity of Ap3m1 [PMID 27568566]
   part of: postsynaptic neurotransmitter receptor internalization [PMID 27568566]